Reaction: Reduced glutathione + 2,2-Dichloroacetaldehyde <-> S-(2,2-Dichloro-1-hydroxy)ethyl glutathione (SABIO-RK)
Pathways: Metabolism of xenobiotics by cytochrome P450
KEGG Reaction: R07091